beta-D-ManNAc-(1->6)-beta-D-Galf-(1->3)-alpha-D-GlcNAc-PP-Und (cpd47373) in ModelSEED biochemistry

formula C77H126N2O22P2, charge -2, mass 1493.79; SMILES CC(=O)N[C@@H]1[C@H](OC[C@@H](O)[C@@H]2O[C@@H](O[C@H]3[C@H](O)[C@@H](CO)O[C@H](OP(=O)([O-])OP(=O)([O-])OC/C=C(/C)CC/C=C(/C)CC/C=C(/C)CC/C=C(/C)CC/C=C(/C)CC/C=C(/C)CC/C=C(/C)CC/C=C(/C)CC/C=C(\C)CC/C=C(\C)CCC=C(C)C)[C@@H]3NC(C)=O)[C@H](O)[C@H]2O)O[C@H](CO)[C@@H](O)[C@@H]1O; InChIKey OSMQEIIVAMBNRE-MTEHZGTJSA-L

Synonyms: N-acetyl-beta-D-mannosaminyl-(1->6)-beta-D-galactofuranosyl-(1->3)-N-acetyl-alpha-D-glucosaminyl-diphospho-ditrans,octacis-undecaprenol

MetaCyc CPD-23775

Formed in:
- UDP-N-acetyl-D-mannosamine + beta-D-Galf-(1->3)-alpha-D-GlcNAc-PP-undecaprenol <=> UDP + H+ + beta-D-ManNAc-(1->6)-beta-D-Galf-(1->3)-alpha-D-GlcNAc-PP-Und (rxn59807)
Consumed in:
- UDP-D-galactopyranose + beta-D-ManNAc-(1->6)-beta-D-Galf-(1->3)-alpha-D-GlcNAc-PP-Und <=> UDP + H+ + alpha-D-Gal-(1->3)-beta-D-ManNAc-(1->6)-beta-D-Galf-(1->3)-alpha-D-GlcNAc-PP-Und (rxn60571)